Ligand: 15-Epi-lipoxin A4
Organism: Homo sapiens

Receptors in cell-cell communication lists:
1. CYSLTR1 (Cysteinyl leukotriene receptor 1): listed by MEBOCOST; metabolite receptor
2. FPR2 (N-formyl peptide receptor 2): listed by MEBOCOST; metabolite receptor